Reaction: acetyl-CoA (MNXM1104266) + aniline (MNXM741) = CoA (MNXM727276) + N-phenylacetamide (MNXM7574)
Mass and charge balanced.
Compounds:
- acetyl-CoA (MNXM1104266; chebi:57288), C23H34N7O17P3S, charge -4, SMILES CC(=O)SCCNC(=O)CCNC(=O)[C@H](O)C(C)(C)COP(=O)([O-])OP(=O)([O-])OC[C@H]1O[C@@H](N2C=NC3=C2N=CN=C3N)[C@H](O)[C@@H]1OP(=O)([O-])[O-]
- aniline (MNXM741; chebi:17296), C6H7N, charge 0, SMILES NC1=CC=CC=C1
- CoA (MNXM727276; chebi:57287), C21H32N7O16P3S, charge -4, SMILES CC(C)(COP(=O)([O-])OP(=O)([O-])OC[C@H]1O[C@@H](N2C=NC3=C2N=CN=C3N)[C@H](O)[C@@H]1OP(=O)([O-])[O-])[C@@H](O)C(=O)NCCC(=O)NCCS
- N-phenylacetamide (MNXM7574; chebi:28884), C8H9NO, charge 0, SMILES CC(=O)NC1=CC=CC=C1

The same reaction in each source database:
- KEGG: Acetyl-CoA + Aniline <=> CoA + Acetanilide
- SABIO-RK: Acetyl-CoA + Aniline = Coenzyme A + N-Acetylarylamine
- ModelSEED: Acetyl-CoA + Aniline = CoA + N-Acetylarylamine
- ModelSEED: Acetyl-CoA + Aniline = CoA + Acetanilide
- VMH: Coenzyme A + Acetanilide => Acetyl-CoA + Aniline

Names: acetyl-CoA:arylamine N-acetyltransferase; Acetyl-CoA:arylamine N-acetyltransferase; R02387; N-hydroxyarylamine O-acetyltransferase; arylamine N-acetyltransferase
EC numbers: 2.3.1.118 (N-hydroxyarylamine O-acetyltransferase); 2.3.1.5 (arylamine N-acetyltransferase)
Source identifiers: KEGG R02387, SABIO-RK 9098, ModelSEED rxn01719, ModelSEED rxn14131, VMH HMR_9527
MetaNetX MNXR107481
